ZNF202 (zinc finger protein 202)
Signalling relations curated in SPIKE. Organism: Homo sapiens.

- Interacts with: ZNF473 (IP) [PMID 16189514]